Dynamic Distribution of CARD11 at the Immunological Synapse is Regulated by the Inhibitory Kinesin GAKIN
The Dynamic Distribution of CARD11 at the Immunological Synapse is Regulated by the Inhibitory Kinesin GAKIN. Rebecca L. Lamason, et al. Mol Cell. ;40(5):798-809. PMC3032410, F7

(a) In unstimulated T cells, CARD11 is kept in a closed, inactive conformation in the cytoplasm through intramolecular interactions between the ID and the CARD and Coiled-coil domains. PKCθ, GAKIN, and the depicted pathway components are cytoplasmic and unbound to CARD11. (b) Upon TCR engagement, PKCθ clusters at the membrane and phosphorylates the ID of CARD11, leading to the conversion of CARD11 to an active conformation that can associate with several signaling proteins including TRAF6, IKKγ, and Bcl10. (c) Subsequent to the activation of CARD11, GAKIN and CARD11 interact in a manner that can compete Bcl10 off of a fraction of CARD11 molecules and that results in the redistribution of CARD11 away from the synapse center to a distal region. GAKIN is depicted here as directly transporting CARD11 along microtubules in a plus-end directed fashion, but other mechanisms by which GAKIN can influence CARD11 localization are possible. Since intramolecular interactions within GAKIN can regulate the association with CARD11, GAKIN is depicted as undergoing a conformational change that is influenced by TCR signaling.

Automatic matches of the figure's words to Homo sapiens gene names (unchecked): APC, CD28, CARD11, TRAF6
Automatic matches of the figure's words to Mus musculus gene names (unchecked): Apc, Cd28, Card11, Traf6
